Organism: Saccharomyces cerevisiae S288C
Source: Saccharomyces Genome Database

Activated targets (2):
- SPL2 (YHR136C), Spl2p: Northern assay
- VTC3 (YPL019C), vacuolar transporter chaperone: Northern assay

Targets with no stated sign (2):
- CUP1-1 (YHR053C), metallothionein CUP1-1: chromatin immunoprecipitation, cellular response to copper ion
- CUP1-2 (YHR055C), metallothionein CUP1-2: chromatin immunoprecipitation, cellular response to copper ion

Regulator: ARP8
Regulator gene: YOR141C, Arp8p
